MNXR197431: 2-hydroxymuconate tautomerase

Reaction: (2Z,4Z)-2-chloro-5-hydroxyhexa-2,4-dienedioate = (3E)-2-chloro-5-oxohex-3-enedioate
Mass and charge balanced.
Compounds:
- (2Z,4Z)-2-chloro-5-hydroxyhexa-2,4-dienedioate (MNXM1369711; metacycM:CPD-19780), C6H3ClO5, charge -2, SMILES O=C([O-])/C(O)=C/C=C(\Cl)C(=O)[O-]
- (3E)-2-chloro-5-oxohex-3-enedioate (MNXM818374; metacycM:CPD-19781), C6H3ClO5, charge -2, SMILES O=C([O-])C(=O)/C=C/C(Cl)C(=O)[O-]
EC numbers: 5.3.2.6 (2-hydroxymuconate tautomerase)

The same reaction in each source database:
- MetaCyc RXN-10245: (2Z,4Z)-2-chloro-5-hydroxyhexa-2,4-dienedioate => (3E)-2-chloro-5-oxohex-3-enedioate
